muramoyltetrapeptide carboxypeptidase
Rhea reaction RHEA:83267

Enzyme classification: EC 3.4.17.13, muramoyltetrapeptide carboxypeptidase
Equation: UDP-N-acetyl-alpha-D-muramoyl-L-alanyl-gamma-D-glutamyl-meso-2,6-diaminoheptanedioyl-D-alanine + H2O = UDP-N-acetyl-alpha-D-muramoyl-L-alanyl-gamma-D-glutamyl-meso-2,6-diaminopimelate + D-alanine
Left side:
- UDP-N-acetyl-alpha-D-muramoyl-L-alanyl-gamma-D-glutamyl-meso-2,6-diaminoheptanedioyl-D-alanine [UDP-N-acetyl-α-D-muramoyl-L-alanyl-D-glutamyl-meso-2,6-diaminoheptanedioate-D-alanine(4−)]: CHEBI:64420; formula C38H56N8O27P2, charge -4; SMILES CC(=O)N[C@H]1[C@@H](OP(=O)([O-])OP(=O)([O-])OC[C@H]2O[C@@H](n3ccc(=O)[nH]c3=O)[C@H](O)[C@@H]2O)O[C@H](CO)[C@@H](O)[C@@H]1O[C@H](C)C(=O)N[C@@H](C)C(=O)N[C@H](CCC(=O)N[C@@H](CCC[C@@H]([NH3+])C(=O)[O-])C(=O)N[C@H](C)C(=O)[O-])C(=O)[O-]
- H2O [water]: CHEBI:15377; formula H2O, charge 0; SMILES O
Right side:
- UDP-N-acetyl-alpha-D-muramoyl-L-alanyl-gamma-D-glutamyl-meso-2,6-diaminopimelate [UDP-N-acetyl-α-D-muramoyl-L-alanyl-D-γ-glutamyl-meso-2,6-diaminoheptanedioate(4−)]: CHEBI:83905; formula C35H51N7O26P2, charge -4; SMILES CC(=O)N[C@H]1[C@@H](OP(=O)([O-])OP(=O)([O-])OC[C@H]2O[C@@H](n3ccc(=O)[nH]c3=O)[C@H](O)[C@@H]2O)O[C@H](CO)[C@@H](O)[C@@H]1O[C@H](C)C(=O)N[C@@H](C)C(=O)N[C@H](CCC(=O)N[C@@H](CCC[C@@H]([NH3+])C(=O)[O-])C(=O)[O-])C(=O)[O-]
- D-alanine [D-alanine zwitterion]: CHEBI:57416; formula C3H7NO2, charge 0; SMILES C[C@@H]([NH3+])C(=O)[O-]
Reaction SMILES (left to right): CC(=O)N[C@H]1[C@@H](OP(=O)([O-])OP(=O)([O-])OC[C@H]2O[C@@H](N3C=CC(=O)NC3=O)[C@H](O)[C@@H]2O)O[C@H](CO)[C@@H](O)[C@@H]1O[C@H](C)C(=O)N[C@@H](C)C(=O)N[C@H](CCC(=O)N[C@@H](CCC[C@@H]([NH3+])C(=O)[O-])C(=O)N[C@H](C)C(=O)[O-])C(=O)[O-].[H]O[H]>>CC(=O)N[C@H]1[C@@H](OP(=O)([O-])OP(=O)([O-])OC[C@H]2O[C@@H](N3C=CC(=O)NC3=O)[C@H](O)[C@@H]2O)O[C@H](CO)[C@@H](O)[C@@H]1O[C@H](C)C(=O)N[C@@H](C)C(=O)N[C@H](CCC(=O)N[C@@H](CCC[C@@H]([NH3+])C(=O)[O-])C(=O)[O-])C(=O)[O-].C[C@@H]([NH3+])C(=O)[O-]
Status: approved, chemically balanced.
Cross-references: EcoCyc RXN0-2061; MetaCyc RXN0-2061

Literature: PMID:3521530, PMID:4871206
